FUBP1: pathway-derived functional interactions
Reactome functional interaction network. Organism: Homo sapiens.

FUBP1 is acted on by [expression control] BRCA1.